MNXR183141: reaction in the MetaNetX namespace

Reaction: CMP + (Gal)2(GalNAc)3(Neu5Ac)1(Neu5Gc)1(Ser/Thr)1 = CMP-N-acetyl-beta-neuraminate + (Gal)2(GalNAc)3(Neu5Gc)1(Ser/Thr)1
Not balanced or not checked.
Compounds:
- CMP (MNXM1103302; chebi:60377), C9H12N3O8P, charge -2, SMILES NC1=NC(=O)N([C@@H]2O[C@H](COP(=O)([O-])[O-])[C@@H](O)[C@H]2O)C=C1
- (Gal)2(GalNAc)3(Neu5Ac)1(Neu5Gc)1(Ser/Thr)1 (MNXM174009; seedM:cpd21654)
- CMP-N-acetyl-beta-neuraminate (MNXM1103953; chebi:57812), C20H29N4O16P, charge -2, SMILES CC(=O)N[C@H]1[C@H]([C@H](O)[C@H](O)CO)O[C@](OP(=O)([O-])OC[C@H]2O[C@@H](N3C=CC(N)=NC3=O)[C@H](O)[C@@H]2O)(C(=O)[O-])C[C@@H]1O
- (Gal)2(GalNAc)3(Neu5Gc)1(Ser/Thr)1 (MNXM174011; seedM:cpd21656)

The same reaction in each source database:
- ModelSEED rxn39677: CMP-N-acetylneuraminate + (Gal)2(GalNAc)3(Neu5Gc)1(Ser/Thr)1 = CMP + (Gal)2(GalNAc)3(Neu5Ac)1(Neu5Gc)1(Ser/Thr)1
